A KEGG ortholog group

Functional classification
  KEGG Orthology (KO) > Brite Hierarchies > Protein families: metabolism > Cytochrome P450
  Enzymes > 1. Oxidoreductases > 1.14  Acting on paired donors, with incorporation or reduction of molecular oxygen > 1.14.14  With reduced flavin or flavoprotein as one donor, and incorporation of one atom of oxygen into the other donor > 1.14.14.169  this ortholog
  Cytochrome P450 > Cytochrome P450, plant type > CYP71 family

The ortholog described above: eupatolide synthase
KEGG ortholog K23178
Symbol: CYP71DD6
EC: 1.14.14.169

References
  Frey M et al. Biosynthesis of Eupatolide-A Metabolic Route for Sesquiterpene Lactone Formation Involving the P450 Enzyme CYP71DD6. ACS Chem Biol 13:1536-1543 (2018) doi:10.1021/acschembio.8b00126
  Ikezawa N et al. Lettuce costunolide synthase (CYP71BL2) and its homolog (CYP71BL1) from sunflower catalyze distinct regio- and stereoselective hydroxylations in sesquiterpene lactone metabolism. J Biol Chem 286:21601-11 (2011) doi:10.1074/jbc.M110.216804
